One subsystem of Recon3D, a genome-scale metabolic model of Homo sapiens: 31 reactions and 43 genes.

reaction | equation | compartment | EC | gene rule | PMID
Saccharopine dehydrogenase (NADP, L-lysine forming), mitochondrial | 2-Oxoglutarate + H+ + L-Lysine + NADPH -> H2O + NADP+ + L Saccharopine | mitochondria | 1.5.1.8 | AASS | -
Saccharopine dehydrogenase (NAD, L-glutamate forming), mitochondrial | H2O + NADP+ + L Saccharopine -> L 2 Aminoadipate 6 semialdehyde + L-Glutamate + H+ + NADPH | mitochondria | 1.5.1.9, 1.5.1.10 | AASS | -
L-aminoadipate-semialdehyde dehydrogenase (NADH), mitochondrial | L 2 Aminoadipate 6 semialdehyde + H2O + NAD+ -> L 2 Aminoadipate + 2 H+ + NADH | mitochondria | 1.2.1.31 | - | -
L-2-Aminoadipate:2-oxoglutarate aminotransferase Lysine biosynthesis / Lysine degradation EC:2.6.1.39 | L 2 Aminoadipate + 2-Oxoglutarate <-> 2 Oxoadipate + L-Glutamate | mitochondria | 2.6.1.39 | AADAT | -
2-Oxoadipate:lipoamde 2-oxidoreductase(decarboxylating and acceptor-succinylating) (mitochondria) | 2 Oxoadipate + CoA + NAD+ -> CO2 + Glutaryl-CoA mitochondria + NADH | mitochondria | 1.2.1.52, 2.3.1.61, 1.8.1.4, 1.2.4.2 | (OGDH and DLD and PDHX and DLST) or (OGDH and DLD and PDHX and DLST) | -
Formation of Glutaconyl Coenzyme A | FAD + Glutaryl-CoA mitochondria -> FADH2 + Glutaconyl Coenzyme A | mitochondria | - | - | -
Formation of Glutaconic Acid | Glutaconyl Coenzyme A + H2O -> CoA + Glutaconate + H+ | mitochondria | - | - | -
Acyl Coenzyme A Dehydrogenase for Glutaryl Coenzyme A, Forming Trans-Delta-2-Glutaryl Coenzyme A | FAD + Glutaryl-CoA mitochondria -> FADH2 + Trans-Delta-2-Glutaryl Coenzyme A | mitochondria | - | - | -
Acyl Coenzyme A Dehydrogenase for Glutaryl Coenzyme A, Forming 3-Hydroxy-Glutaryl Coenzyme A | H2O + Trans-Delta-2-Glutaryl Coenzyme A -> 3-Hydroxy-Glutaryl Coenzyme A | mitochondria | - | - | -
Formation of 3-Hydroxy-Glutarate | 3-Hydroxy-Glutaryl Coenzyme A + H2O -> 3-Hydroxy-Glutarate + CoA + H+ | mitochondria | - | - | -
N6-(L-1,3-Dicarboxypropyl)-L-lysine:NAD+ oxidoreductase; N6-(L-1,3-Dicarboxypropyl)-L-lysine:NAD+ oxidoreductase (L-glutamate-forming) Lysine degradation EC:1.5.1.9 | H2O + NAD+ + L Saccharopine <-> L 2 Aminoadipate 6 semialdehyde + L-Glutamate + H+ + NADH | mitochondria | 1.5.1.9 | AASS | -
AAPSAS | H2O + H+ + 2,3,4,5-Tetrahydropyridine-2-carboxylate <-> L 2 Aminoadipate 6 semialdehyde | cytosol | 1.4.1.18, 1.2.1.31 | - | -
L-aminoadipate-semialdehyde dehydrogenase (NADH) | L 2 Aminoadipate 6 semialdehyde + H2O + NAD+ -> L 2 Aminoadipate + 2 H+ + NADH | cytosol | 1.2.1.31 | ALDH7A1 | -
L-2-aminoadipate shuttle (cytosol/mitochondria) | L 2 Aminoadipate [cytosol] + 2-Oxoglutarate [mitochondria] -> L 2 Aminoadipate [mitochondria] + 2-Oxoglutarate [cytosol] | several | - | SLC25A21 | -
Trimethyllysine dioxygenase | 2-Oxoglutarate + O2 + N6,N6,N6-Trimethyl-L-lysine -> 3-Hydroxy-N6,N6,N6-trimethyl-L-lysine + CO2 + Succinate | cytosol | 1.14.11.8 | TMLHE | -
Glycine hydroxymethyltransferase | 3-Hydroxy-N6,N6,N6-trimethyl-L-lysine + H+ -> 4-Trimethylammoniobutanal + Glycine | cytosol | 4.1.2.- | SHMT1 or SHMT1 | -
4-trimethylaminobutyraldehyde dehydrogenase | 4-Trimethylammoniobutanal + H2O + NAD+ -> 4-Trimethylammoniobutanoate + 2 H+ + NADH | cytosol | 1.2.1.47 | ALDH9A1 | -
4-Trimethylammoniobutanoate,2-oxoglutarate:oxygen oxidoreductase (3-hydroxylating) | 4-Trimethylammoniobutanoate + 2-Oxoglutarate + O2 -> CO2 + L-Carnitine + Succinate | cytosol | 1.14.11.1 | BBOX1 | -
2 aminoadipate transaminase | 2 Oxoadipate + L-Glutamate <-> L 2 Aminoadipate + 2-Oxoglutarate | cytosol | 2.6.1.39 | AADAT or AADAT | -
Hydroxylation of 2-Oxoadipate | 2 Oxoadipate + H+ + NADH <-> 2-Hydroxyadipic Acid + NAD+ | cytosol | - | - | -
Hydrolysis of Acetyl-Lysine | Acetyl-L-Lysine + H2O <-> Acetate + L-Lysine | cytosol | - | - | -
Formation of Homocitrulline | Carbamoyl phosphate + L-Lysine <-> H+ + Homocitrulline + Phosphate | cytosol | - | - | -
HMR 6975 | S-Adenosyl-L-methionine + Peptidyl-L-lysine -> Protein N6-Methyl-L-Lysine + S-Adenosyl-L-homocysteine | cytosol | - | KMT2E or KMT2C or SETD1A or SUV39H1 or DOT1L or KMT2B or NSD2 or KMT5B or ASH1L or KMT2A or KMT5C or SETDB2 or SETD1B or SETDB1 or SETD7 or NSD3 or SUV39H2 or NSD1 or KMT2D or SETMAR or EHMT1 or SETD2 or KMT5A or SMYD3 or EHMT2 | -
S-Adenosyl-L-Methionine:Cytochrome-C-L-Lysine N6-Methyltransferase | Protein N6-Methyl-L-Lysine + S-Adenosyl-L-methionine -> Protein N6,N6-dimethyl-L-lysine + S-Adenosyl-L-homocysteine | cytosol | - | KMT2E or KMT2C or SETD1A or SUV39H1 or DOT1L or KMT2B or NSD2 or KMT5B or ASH1L or KMT2A or KMT5C or SETDB2 or SETD1B or SETDB1 or SETD7 or NSD3 or SUV39H2 or NSD1 or KMT2D or SETMAR or EHMT1 or SETD2 or KMT5A or SMYD3 or EHMT2 | -
S-Adenosyl-L-Methionine:Cytochrome-C-L-Lysine N6-Methyltransferase | Protein N6,N6-dimethyl-L-lysine + S-Adenosyl-L-methionine -> Protein N6,N6,N6-trimethyl-L-lysine + S-Adenosyl-L-homocysteine | cytosol | - | KMT2E or KMT2C or SETD1A or SUV39H1 or DOT1L or KMT2B or NSD2 or KMT5B or ASH1L or KMT2A or KMT5C or SETDB2 or SETD1B or SETDB1 or SETD7 or NSD3 or SUV39H2 or NSD1 or KMT2D or SETMAR or EHMT1 or SETD2 or KMT5A or SMYD3 or EHMT2 | -
Signal Peptidase I | Protein N6,N6,N6-trimethyl-L-lysine + H2O -> H+ + N6,N6,N6-Trimethyl-L-lysine | cytosol | - | SPCS1 or SPCS2 or SPCS3 or SEC11A or SEC11C | -
Acetylation of Lysine | Acetyl-CoA + L-Lysine -> Acetyl-L-Lysine + CoA + H+ | mitochondria | - | - | -
L-lysine oxidase, peroxisomal | H2O + L-Lysine + O2 -> 6-Amino-2-oxohexanoate + Hydrogen peroxide + Ammonium | peroxisome/glyoxysome | 1.4.3.14 | - | -
PPD2CSPp | 6-Amino-2-oxohexanoate -> Delta1-Piperideine-2-carboxylate + H2O | peroxisome/glyoxysome | - | - | -
Delta1-piperideine-2-carboxylate reductase, perixosomal | Delta1-Piperideine-2-carboxylate + H+ + NADH -> L-pipecolic acid; piperidine-2-carboxylic acid + NAD+ | peroxisome/glyoxysome | 1.5.1.1, 1.5.1.21 | - | -
L-pipecolate oxidase, peroxisomal | L-pipecolic acid; piperidine-2-carboxylic acid + O2 -> Hydrogen peroxide + H+ + 2,3,4,5-Tetrahydropyridine-2-carboxylate | peroxisome/glyoxysome | 1.5.3.7 | PIPOX | -

Subsystem: Lysine metabolism